Pathway figure: Immune response in the polar clinical forms of leprosy
Paper: The influence of innate and adaptative immune responses on the differential clinical outcomes of leprosy. Adriana Barbosa de Lima Fonseca, et al. Infect Dis Poverty. 2017;6:5. PMC5292790, F1
Possible Homo sapiens genes, matched automatically to the figure's text: CD4, CD209, VDR, CD163, LILRA2, LDLR, LRP1
Possible Mus musculus genes, matched automatically to the figure's text: Cd4, Vdr, Cd163, Cd1, Ldlr, Lrp1

Caption: Immune response in the polar clinical forms of leprosy. a In tuberculoid leprosy (TT) patients, the innate immune response is activated by M. leprae through toll-like receptors (TLR2/1). IL-15 stimulates the vitamin D-dependent antimicrobial program in macrophages and inhibits phagocytosis of mycobacteria. These events promote a Th1 T-cell cytokine response (IFN-γ, IL-2, TNF, and IL-15) that contains the infection in well-formed granulomas, and a Th17 response (IL-17A, IL-17F, IL-21 and IL-22) that leads to tissue inflammation and destruction, neutrophil recruitment, macrophage activation, and enhancement of Th1 effector cells. b In lepromatous leprosy (LL) patients, IL-4, IL-10, leukocyte immunoglobulin-like receptor subfamily A member 2 (LILRA2), and oxidized phospholipids inhibit TLR2/1-induced cytokine responses but preserve IL-10 release. In addition, immune complexes trigger IL-10 production and increase phagocytosis of M. leprae, ApoB, haptoglobin-hemoglobin complex and oxidized phospholipids by macrophages through the receptors CD209 and CD163, without activating the vitamin D-dependent antimicrobial pathway. The foamy appearance of macrophages is due to the accumulation of lipid droplets (LD) inside these cells. There is an upregulation of perilipin and the adipose differentiation-related protein in the endoplasmic reticulum–Golgi complex with the formation of vesicles containing lipids, phospholipids, cholesterol ester, and cholesterol. Further, there is an increase in both the synthesis of LDL receptors (such as CD36, LDL-R, SBA-1, SR-B1, and LRP-1) and uptake of endogenous cholesterol that accumulates intracellularly. This induces a Th2 and Treg immune profile, with the production of IL-4 and IL-10, antibody production, absence of granulomas, and failure to restrict M. leprae growth [, , , –]
